Automatic matches of the figure's words to Homo sapiens gene names (unchecked): BMPR1A, PTEN, APC, CTNNB1, RHEB, MDM2, MTOR, CCND1, MYC

Caption: Activation of receptor tyrosine kinases (RTKs) recruits PI3K directly or indirectly via RAS to the plasma membrane, where it phosphorylates phosphosphatidylinositol-4,5-bisphosphate (PIP2) to generate the phosphatidylinositol-3,4,5-trisphosphate (PIP3). PIP3 recruits AKT and PDK1 to the plasma membrane, and activates AKT. AKT phosphorylates a variety of downstream substrates and regulates the cell cycle, cell growth and metabolism, and cell death. PTEN antagonizes the PI3K-AKT pathway by dephosphorylating PIP3. BMP activation of receptor BMPR1A in epithelial cells prevents inhibition of PTEN through phosphorylation and facilitates PTEN function. AKT activates mTORC1 through phosphorylation of TSC2, and inactivates the GTPase activity of TSC2 for Rheb. Rheb-GTP activates mTORC1 and downstream S6 kinases. Phosphorylation of FOXO by AKT inhibits its regulation of cell metabolism. Phosphorylation of Chk1 results its nuclear exclusion and sequestration from key downstream targets, including the DNA damage-sensing kinases ATM and ATR. Phosphorylation of MDM2 by AKT activates p53 degradation. In the presence of WNT, Frizzled (FZD) interacts with Dishevelled (DVL) and inactivates the APC-destruction complex leading to the stabilization of β-catenin and its nuclear translocation. Phosphorylation of β-catenin or GSK3 mimics the effect of WNT signaling activation that stabilizes and mediates β-catenin nuclear translocation, which accelerates the cell cycle and potentiates tumorigenesis, in part through CyclinD1 and Myc transcription. GCC signaling suppresses AKT activation through a multiple mechanisms, in part by increasing PTEN expression and function. Proteins activated during tumorigenesis are shown in red, and those inactivated are in blue. Proteins activated by phosphorylation are indicated by a red phosphate, while those inactivated by phosphorylation are indicated by a blue phosphate. Cellular processes regulated by AKT downstream substrates are illustrated by underline colores.
Paper: Guanylyl cyclase C in colorectal cancer: susceptibility gene and potential therapeutic target. Jieru E Lin, et al. Future Oncol. ;5(4):509-522. PMC2749695, F4
Pathway figure: Guanylyl cyclase C in colorectal cancer: susceptibility gene and potential therapeutic target
